# Gamma-aminobutyric acid receptor-associated protein-like 2 (gene GABARAPL2, UniProt P60520, HMDBP10646, locus 16q22.1); also called GABA(A) receptor-associated protein-like 2, GATE-16, GEF-2, Ganglioside expression factor 2, General protein transport factor p16, Golgi-associated ATPase enhancer of 16 kDa, MAP1 light chain 3-related protein

Organism: Homo sapiens
Type: enzyme
Location: Golgi apparatus
General function: Involved in ATPase binding
Specific function: Involved in intra-Golgi traffic. Modulates intra-Golgi transport through coupling between NSF activity and SNAREs activation. It first stimulates the ATPase activity of NSF which in turn stimulates the association with GOSR1
Domains: MAP1_LC3 (PF02991)

## Associated metabolites
gamma-Aminobutyric acid

## References
PMID 15489334, PMID 19608861, PMID 17525332, PMID 17287340, PMID 11146101, PMID 11414770